# 2-aminoacrylate aminohydrolase
KEGG reaction R08698

[Equation]
Dehydroalanine + H2O <=> Pyruvate + Ammonia

[Compounds]
- H2O (C00001, H2O)
- Ammonia (C00014, NH3)
- Pyruvate (C00022, C3H4O3)
- Dehydroalanine (C02218, C3H5NO2)

[Substrate-product pairs]
- Pyruvate / Dehydroalanine (RC02314)

[Comment]
- spontaneous
- two-step reaction (see R11100+R11099)
